RAB30 (RAB30, member RAS oncogene family)
Signalling relations curated in SPIKE. Organism: Homo sapiens.

- Member of: Rab GTPases (family)